# CHRNG
Organism: Homo sapiens
Identifier: P07510
Protein name: Acetylcholine receptor subunit gamma

Regulation collected from pathway and interaction resources:
1. Signalling regulators without a cited paper, each acts on CHRNG: SLURP1, SLURP2 [CellChatDB]
2. AR (Androgen receptor) regulates transcription of CHRNG [HTRIdb; PMID 20610535]
3. Binding partners, no direction known: KRT31 [HINT, HuRI, IntAct; PMID 25910212, 25416956, 29892012, 32296183]; KRTAP10-7 [HINT, IntAct; PMID 25910212, 25416956, 29892012]; KRTAP10-8 [HINT, HuRI, IntAct; PMID 25910212, 25416956, 29892012, 32296183]; KRTAP10-9 [HINT, HuRI, IntAct; PMID 25910212, 25416956, 29892012, 32296183]; MDFI [HINT, HuRI, IntAct; PMID 25910212, 32296183]; NOTCH2NLA [HINT, HuRI, IntAct; PMID 25910212, 25416956, 29892012, 31515488]

Intercellular roles and location: cell surface, extracellular, ion channel, plasma membrane, receptor, transmembrane, transporter